A KEGG ortholog group

[Functional classification]
KEGG Orthology (KO) > Brite Hierarchies > Protein families: metabolism > Cytochrome P450
Cytochrome P450 > Cytochrome P450, plant type > CYP72 family

This ortholog is cytochrome P450 family 72 subfamily A67.
KEGG ortholog K23808
Symbol: CYP72A67
EC: 1.14.13.-

[References]
Biazzi E et al. CYP72A67 Catalyzes a Key Oxidative Step in Medicago truncatula Hemolytic Saponin Biosynthesis. Mol Plant 8:1493-506 (2015) PMID:26079384
